NAD salvage 2 (Mouse)
Organism: Mus musculus
Type: Gene Ontology causal activity model
Gene products: Nampt, Nmnat1

Activities:
1. nicotinamide phosphoribosyltransferase activity, enabled by Nampt [PMID 15381699, PMID 25223558]
   nicotinamide => NMN(-)
   occurs in: cytosol [PMID 28752046]
   part of: NAD+ biosynthetic process via the salvage pathway (primary output NAD(1-); primary input nicotinamide) [PMID 15381699]
2. transporter activity
   NMN(-) => NMN(-)
3. nicotinamide-nucleotide adenylyltransferase activity, enabled by Nmnat1 [PMID 15381699]
   NMN(-) => NAD(1-)
   occurs in: nucleus [PMID 15310905, PMID 20126265]
   part of: NAD+ biosynthetic process via the salvage pathway (primary output NAD(1-); primary input nicotinamide) [PMID 15381699]